Cbll1-Mettl3-Mettl14-Virma-Wtap complex
Organism: Mus musculus
Source: CORUM 5.0

Subunits:
1. Cbll1
2. Mettl14
3. Mettl3
4. Virma
5. Wtap